Sensory perception of taste

Organism: Homo sapiens
Source: Reactome R-HSA-9717189; GO: sensory perception of taste (GO:0050909)

Part of: Sensory Perception
Contains the pathways:
- Sensory perception of sour taste
- Sensory perception of sweet, bitter, and umami (glutamate) taste
- Sensory perception of salty taste

Taste buds contain at least 3 types of cells: type I cells appear to have a support (glial-like) function; type II cells are responsible for tasting sweet compounds, bitter compounds, and umami (savoury, amino acid) compounds; and type III cells are responsible for tasting sour (acidic) compounds (reviewed in Liman et al. 2014, Roper and Chaudhari 2017, Kinnamon and Finger 2019, Taruno et al. 2021). Recently identified sodium sensing cells expressing the epithelial sodium channel (ENaC) and POU2F3 are thought to be responsible for tasting low concentrations of salt and may be a subset of type II cells or a novel type of taste cell (Chandrashekar et al. 2010, reviewed in Taruno et al. 2021). High concentrations of salt appear to be detected by both type II and type III cells.
Receptors for sweet compounds, bitter compounds, and umami compounds contain an intracellular domain, transmembrane domains, and an extracellular domain that binds the ligand. The extracellular domains of receptors for sweet and umami ligands have a distinctive "venus flytrap"-shaped domain. Upon binding ligand, sweet taste receptors (TAS1R2:TAS1R3 heterodimers), bitter taste receptors (TAS2R class receptors), and umami receptors (TAS1R1:TAS1R3 heterodimers) then signal through a common downstream pathway: the receptor-ligand complex activates an associated heterotrimeric G protein complex (GNAT3:GNB1 or GNB3:GNG13) to exchange GDP for GTP, the heterotrimeric G protein complex dissociates and the resulting GNB1,3:GNG13 complex activates Phospholipase C beta-2 (PLCB2) which hydrolyzes phosphoinositol 4,5-bisphosphate (PI(4,5)P2) to yield inositol 1,4,5-trisphosphate (I(1,4,5)P3) and diacylglycerol (DAG). I(1,4,5)P3 binds and activates ITPR3 to release calcium ions from the endoplasmic reticulum into the cytosol. Cytosolic Ca2+ causes TRPM5 sodium channels to open and depolarize the cell. SCN2A, SCN3A, and SCN9A sodium channels also appear to augment the depolarization. Depolarization causes opening of CALHM1:CALHM3 channels which transport ATP from the cytosol to the extracellular region. ATP then acts as a neurotransmitter in the taste sensing system.
Alternative pathways exist for sensing sugars and glutamate, as evidenced by residual signaling activity in the absence of TAS1R1 or TAS1R3. Glutamate is sensed by the glutamate receptors GRM1 (mGluR1) and GRM4 (mGluR4) expressed in type II taste cells. GRM1 and GRM4 activate calcium channels by an incompletely characterized mechanism that probably involves heterotrimeric G proteins. Glucose may be sensed by a pathway comprising transport into type II taste cells via the glucose transporters SGLT1 and GLUT4, generation of ATP, and inhibition of KATP potassium channels by ATP.
Protons (H+ ions) from acidic compounds translocate from the extracellular region to the cytosol of type III taste cells through the OTOP1 channel. Weak acids such as acetic acid and citric acid are also able to enter type III cells by diffusing through the membrane in their protonated, uncharged forms, Once in the cytosol, the H+ ions inhibit KCNJ2 inwardly rectifying potassium channels, depolarizing the cell. The H+ ions may also open unidentified sodium channels to further depolarize the cell. Depolarization causes exocytosis of the neurotransmitters serotonin (5-HT) and gamma-aminobutyric acid (GABA).
Low concentrations of salt appear to be sensed in specific salt-sensing cells that may be a subset of type II cells. Low concentrations of salt are believed to enter the cell through an epithelial sodium channel (ENaC, SCNN) and the ability to taste low concentrations of salt is dependent on the SCNN1A pore-containing subunit of the SCNN complex in mice. Human taste cells express both SCNN1A and SCNN1D pore-containing subunits. The composition of other subunits of the complex is less certain. The transport of sodium ions (Na+) into the cells depolarizes the plasma membrane and eventually leads to opening of CALHM1:CALHM3 channels which transport ATP from the cytosol to the extracellular region.
PMID: 32185015, 32936320, 24607224, 20107438, 28655883

Genes (sub-pathways included) (47): CALHM1, CALHM3, GNAT3, GNB1, GNB3, GNG13, GRM1, GRM4, ITPR3, KCNJ2, OTOP1, PLCB2, SCN1B, SCN2A, SCN2B, SCN3A, SCN4B, SCN9A, SCNN1A, SCNN1B, SCNN1D, SCNN1G, TAS1R1, TAS1R2, TAS1R3, TAS2R1, TAS2R10, TAS2R13, TAS2R14, TAS2R16, TAS2R20, TAS2R3, TAS2R30, TAS2R31, TAS2R38, TAS2R39, TAS2R4, TAS2R40, TAS2R41, TAS2R43, TAS2R46, TAS2R5, TAS2R50, TAS2R7, TAS2R8, TRPM4, TRPM5